Cyclic nucleotide turnover/signalling (Plasmodium spp.)
Class: protein

Members:
Plasmodium falciparum adenylyl cyclase beta
Plasmodium falciparum 3',5'-cyclic nucleotide phosphodiesterase beta